ZNF333: innate immunity interactions
Curated in InnateDB. Organism: Homo sapiens.

ZNF333 interacts with TRIM28 (physical association). anti tag coimmunoprecipitation, epithelial cell, embryonic kidney cell line, PMID 26186194
ZNF333 interacts with TYK2 (physical association). anti tag coimmunoprecipitation, epithelial cell, embryonic kidney cell line, PMID 26186194